FAD synthetase
KEGG ortholog K00953
Symbol: FLAD1
EC: 2.7.7.2

Reactions catalysed
ATP + FMN <=> Diphosphate + FAD (R00161)

Pathways
Riboflavin metabolism (map00740)
Metabolic pathways (map01100)
Biosynthesis of secondary metabolites (map01110)
Biosynthesis of cofactors (map01240)

Modules
Riboflavin biosynthesis, fungi, GTP => riboflavin/FMN/FAD (M00911)

Diseases
Lipid storage myopathy due to FLAD1 deficiency (H02527)

Functional classification
Enzymes > 2. Transferases > 2.7  Transferring phosphorus-containing groups > 2.7.7  Nucleotidyltransferases > 2.7.7.2  FAD synthase

Genes in model organisms
Homo sapiens (human): FLAD1
Mus musculus (house mouse): Flad1
Drosophila melanogaster (fruit fly): Flad2, Flad1
Caenorhabditis elegans (nematode): flad-1
Saccharomyces cerevisiae (budding yeast): FAD1
Rattus norvegicus (rat): Flad1
Danio rerio (zebrafish): flad1
Schizosaccharomyces pombe (fission yeast): nad1

Cross-references
GO: 0003919

References
Brizio C et al. Over-expression in Escherichia coli and characterization of two recombinant isoforms of human FAD synthetase. Biochem Biophys Res Commun 344:1008-16 (2006) doi:10.1016/j.bbrc.2006.04.003
